Regulated entity: RAB3IP
Type: protein
Organism: Homo sapiens
Identifier: Q96QF0
Protein name: Rab-3A-interacting protein

Curated causal relations that act on it:
1. AKT1 (RAC-alpha serine/threonine-protein kinase) up-regulates the activity of RAB3IP by phosphorylation at Ser165 (LSRLRSPsVLEVREK).
  Evidence (PMID 36797475; Homo sapiens, HuH-7 cell): Rabin8 is phosphorylated and activated by Akt in cells grown on stiff ECM.
2. STK38 (Serine/threonine-protein kinase 38) up-regulates the activity of RAB3IP by phosphorylation at Ser288 (KGHTRNKsTSSAMSG).
  Evidence (PMID 22445341; Mus musculus, brain): We identified 5 potential NDR1 substrates in the mouse brain and chose two for functional validation. We show that one NDR1 substrate is another kinase, AP-2 associated kinase-1 (AAK1) which regulates dendritic branching as a result of NDR1 phosphorylation. Another substrate is the Rab8 guanine nucleotide exchange factor (GEF) Rabin8 (a Sec2p homolog) which we find is involved in spine synapse formation.